Pseudomonas aeruginosa UCBPP-PA14 (BioModels MODEL2106110001): Lysine degradation
Organism: Pseudomonas aeruginosa UCBPP-PA14
5 reactions and 1 gene.

- L-Lysine + H+ -> CO2 + Cadaverine in the cytosol. Lysine decarboxylase (EC 4.1.1.18), encoded by adi.
- O2 + Cadaverine -> NH3 + H2O2 + Piperideine in the cytosol. Diamine oxidase, no gene assigned. *ASB 03/27/14 - tentative subsystem assignment
- 2-Oxoglutarate + delta-aminovalerate <-> L-Glutamate + 2 H+ + 5-Oxopentanoate in the cytosol. delta-aminovalerate aminotransferase (EC 2.6.1.48), no gene assigned.
- H2O + NAD + 5-Oxopentanoate -> NADH + 2 H+ + Glutarate in the cytosol. glutarate-semialdehyde:NAD+ oxidoreductase (EC 1.2.1.20), no gene assigned.
- ATP + CoA + Glutarate <-> ADP + Phosphate + Glutaryl-CoA in the cytosol. Glutaryl-CoA synthetase (EC 6.2.1.6), no gene assigned.